COX6CP2 (Homo sapiens): relations recorded in Comparative Toxicogenomics Database

COX6CP2 is affected by methylmercury chloride [PMID 28001369].